Left side:
- 1-(9Z-octadecenoyl)-sn-glycero-3-phospho-L-serine [1-oleoyl-sn-glycero-3-phosphoserine(1−)]: CHEBI:74617; formula C24H45NO9P, charge -1; SMILES CCCCCCCC/C=C\CCCCCCCC(=O)OC[C@@H](O)COP(=O)([O-])OC[C@H]([NH3+])C(=O)[O-]
- (9Z)-hexadecenoyl-CoA [palmitoleoyl-CoA(4−)]: CHEBI:61540; formula C37H60N7O17P3S, charge -4; SMILES CCCCCC/C=C\CCCCCCCC(=O)SCCNC(=O)CCNC(=O)[C@H](O)C(C)(C)COP(=O)([O-])OP(=O)([O-])OC[C@H]1O[C@@H](n2cnc3c(N)ncnc32)[C@H](O)[C@@H]1OP(=O)([O-])[O-]
Right side:
- 1-(9Z-octadecenoyl)-2-(9Z-hexadecenoyl)-sn-glycero-3-phospho-L-serine [1-oleoyl-2-palmitoleoyl-sn-glycero-3-phospho-L-serine(1−)]: CHEBI:74901; formula C40H73NO10P, charge -1; SMILES CCCCCC/C=C\CCCCCCCC(=O)O[C@H](COC(=O)CCCCCCC/C=C\CCCCCCCC)COP(=O)([O-])OC[C@H]([NH3+])C(=O)[O-]
- CoA [coenzyme A(4−)]: CHEBI:57287; formula C21H32N7O16P3S, charge -4; SMILES CC(C)(COP(=O)([O-])OP(=O)([O-])OC[C@H]1O[C@@H](n2cnc3c(N)ncnc32)[C@H](O)[C@@H]1OP(=O)([O-])[O-])[C@@H](O)C(=O)NCCC(=O)NCCS
Reaction SMILES (left to right): CCCCCCCC/C=C\CCCCCCCC(=O)OC[C@@H](O)COP(=O)([O-])OC[C@H]([NH3+])C(=O)[O-].CCCCCC/C=C\CCCCCCCC(=O)SCCNC(=O)CCNC(=O)[C@H](O)C(C)(C)COP(=O)([O-])OP(=O)([O-])OC[C@H]1O[C@@H](N2C=NC3=C2N=CN=C3N)[C@H](O)[C@@H]1OP(=O)([O-])[O-]>>CCCCCC/C=C\CCCCCCCC(=O)O[C@H](COC(=O)CCCCCCC/C=C\CCCCCCCC)COP(=O)([O-])OC[C@H]([NH3+])C(=O)[O-].CC(C)(COP(=O)([O-])OP(=O)([O-])OC[C@H]1O[C@@H](N2C=NC3=C2N=CN=C3N)[C@H](O)[C@@H]1OP(=O)([O-])[O-])[C@@H](O)C(=O)NCCC(=O)NCCS
Status: approved, chemically balanced.

Enzymes curated in Swiss-Prot (5 proteins, 3 organisms):
- Drosophila melanogaster (Fruit fly): oys, Lysophospholipid acyltransferase 6 (Q6NN55; physiological direction left-to-right; experimental; PMID:19864461); frj, Membrane-bound acylglycerophosphatidylinositol O-acyltransferase frj (Q9VMD5; physiological direction left-to-right; experimental; PMID:19864461); nes, Lysophospholipid acyltransferase 5 (Q9VVX5; physiological direction left-to-right; experimental; PMID:19864461)
- Homo sapiens (Human): MBOAT1, Membrane-bound glycerophospholipid O-acyltransferase 1 (Q6ZNC8; physiological direction left-to-right; experimental; PMID:18772128)
- Mus musculus (Mouse): Mboat1, Membrane-bound glycerophospholipid O-acyltransferase 1 (Q8BH98; physiological direction left-to-right; by similarity)

Literature: PMID:18772128, PMID:19864461

These participants make up RHEA:37399: 1-(9Z-octadecenoyl)-sn-glycero-3-phospho-L-serine + (9Z)-hexadecenoyl-CoA = 1-(9Z-octadecenoyl)-2-(9Z-hexadecenoyl)-sn-glycero-3-phospho-L-serine + CoA
Gene Ontology function: GO:0106263 1-acylglycerophosphoserine O-acyltransferase activity
Specific form of: a 1-acyl-sn-glycero-3-phospho-L-serine + an acyl-CoA = a 1,2-diacyl-sn-glycero-3-phospho-L-serine + CoA (RHEA:33191)
